allantoinase (ALN, UniProt Q94AP0)

Organism: Arabidopsis thaliana
Cofactors: Zinc (II) ion
EC: 3.5.2.5

Function
Allantoinase is an enzyme in the peroxisome that catalyzes a reaction in the urate degradation to ureidoglycolate pathway whereby S-allantoin is converted into allantoate. It requires zinc ion as a cofactor.

Reactions catalysed
Allantoin + Water => Allantoic acid + Hydrogen Ion